Organism: Saccharomyces cerevisiae S288C
Source: YHTP2008, clusters from affinity purification and mass spectrometry

Subunits:
GAL83
REG1
SAK1
SIP1
SIP2
SNF1
SNF4

Related known complex: SNF1 complex; Serine/threonine phoshpoprotein phosphatase

Complex: High-throughput cluster 57